Cdcp1
Organism: Mus musculus
Protein name: CUB domain-containing protein 1

Receptors in cell-cell communication lists:
Cd6 (T-cell differentiation antigen CD6): listed by ConnectomeDB2025; PMID 28760953, 39455095